HDAC3 positively regulates ferroptosis (Human)
GO-CAM causal activity model. Organism: Homo sapiens.

Activities in causal order:
1. protein lysine deacetylase activity, enabled by HDAC3 [direct assay: PMID 17172643]
   input: AIFM2 [PMID 39881208]
   occurs in: cytoplasm [PMID 25190803]
   part of: positive regulation of ferroptosis [PMID 39881208]
   indirectly negatively regulates (-) step 2 (AIFM2 oxidoreductase activity, acting on NAD(P)H, quinone or similar compound as acceptor) [direct assay, mutant phenotype: PMID 17172643, PMID 39881208]
2. oxidoreductase activity, acting on NAD(P)H, quinone or similar compound as acceptor, enabled by AIFM2 [direct assay: PMID 31634899]
   occurs in: cytosol [PMID 11980907]
   part of: negative regulation of ferroptosis [PMID 31634899, PMID 35922516]

Gene products: AIFM2, HDAC3